EC 1.8.98.3: sulfite reductase (coenzyme F420) (BRENDA)
Reaction: hydrogen sulfide + 3 oxidized coenzyme F420 + 3 H2O = sulfite + 3 reduced coenzyme F420
Class: Oxidoreductases > Acting on a sulfur group of donors > With other, known, physiological acceptors
Synonyms: coenzyme F(420)-dependent sulfite reductase, coenzyme F420-dependent sulfite reductase, Fsr, MJ0870

Protein:
- fsr (Q58280); Methanocaldococcus jannaschii, Methanocaldococcus jannaschii DSM 2661 [Johnson 2005, Johnson 2008]

Natural substrates and products:
- sulfite + reduced coenzyme F420 -> hydrogen sulfide + oxidized coenzyme F420 (sulfite detoxification and assimilation enzyme for methanogens); Methanocaldococcus jannaschii, Methanocaldococcus jannaschii DSM 2661 [Johnson 2008]
- sulfite + reduced coenzyme F420 -> hydrogen sulfide + oxidized coenzyme F420 (sulfite detoxification and assimilation mechanisms); Methanocaldococcus jannaschii, Methanocaldococcus jannaschii DSM 2661 [Johnson 2005]

Substrates and products:
- sulfite + reduced coenzyme F420 -> hydrogen sulfide + oxidized coenzyme F420; Methanocaldococcus jannaschii, Methanocaldococcus jannaschii DSM 2661 [Johnson 2008]
- sulfite + reduced coenzyme F420 -> hydrogen sulfide + oxidized coenzyme F420 (no activity with: thiosulfate, sulfate, NADH and NADPH); Methanocaldococcus jannaschii, Methanocaldococcus jannaschii DSM 2661 [Johnson 2005]
- sulfite + reduced methyl viologen -> hydrogen sulfide + oxidized methyl viologen (no activity with: thiosulfate, sulfate, NADH and NADPH); Methanocaldococcus jannaschii, Methanocaldococcus jannaschii DSM 2661 [Johnson 2005]

Cofactors:
- siroheme; Methanocaldococcus jannaschii [Johnson 2008]
- siroheme (the N-terminal half of the 70-kDa Fsr polypeptide represents a H2F420 dehydrogenase and the C-terminal half a dissimilatory-type siroheme sulfite reductase); Methanocaldococcus jannaschii [Johnson 2005]

KM:
- 0.012 mM for sulfite (pH 7.0, temperature not specified in the publication); Methanocaldococcus jannaschii [Johnson 2005]
- 0.021 mM for reduced coenzyme F420 (pH 7.0, temperature not specified in the publication); Methanocaldococcus jannaschii [Johnson 2005]

Specific activity:
- 0.09 µmol/min/mg (pH 7.0, temperature not specified in the publication, substrate: sulfite and reduced methyl viologen); Methanocaldococcus jannaschii [Johnson 2005]
- 1.3 µmol/min/mg (pH 7.0, temperature not specified in the publication, cell extract, substrate: sulfite and reduced coenzyme F420); Methanocaldococcus jannaschii [Johnson 2005]
- 18.2 µmol/min/mg (pH 7.0, temperature not specified in the publication, purified enzyme, substrate: sulfite and reduced coenzyme F420); Methanocaldococcus jannaschii [Johnson 2005]

Function:
- physiological function (sulfite detoxification and assimilation enzyme for methanogens); Methanocaldococcus jannaschii [Johnson 2008]
- physiological function (sulfite detoxification and assimilation mechanisms); Methanocaldococcus jannaschii [Johnson 2005]

Expression:
- up-regulated (sulfite induces coenzyme F420-dependent sulfite reductase); Methanocaldococcus jannaschii [Johnson 2005]

Subunits:
- x * 70000, SDS-PAGE; Methanocaldococcus jannaschii [Johnson 2005]

Molecular weight:
- 350000 Da (gel filtration); Methanocaldococcus jannaschii [Johnson 2005]
- 70000 Da (x * 70000, SDS-PAGE); Methanocaldococcus jannaschii [Johnson 2005]

pH optimum:
- 7 (assay at); Methanocaldococcus jannaschii [Johnson 2005]

Oxidation stability:
- activity in cell extracts is highly oxygen sensitive. About 92% activity is lost if the cell extract is exposed to air for 60 min. Dithiothreitol and 2-mercapotoethanol neither protect the enzyme from inactivation nor restore activity in an air-inactivated enzyme preparation; Methanocaldococcus jannaschii [Johnson 2005]

Cloning:
- coenzyme F420-dependent sulfite reductase of Methanocaldococcus jannaschii, a sulfite-tolerant methanogen, is expressed with activity in Methanococcus maripaludis, a sulfite-sensitive methanogen. The recombinant organism reduces sulfite to sulfide and grows with sulfite as the sole sulfur source; Methanocaldococcus jannaschii [Johnson 2008]

Names used:
- coenzyme F(420)-dependent sulfite reductase; Methanocaldococcus jannaschii [Johnson 2008]
- coenzyme F420-dependent sulfite reductase; Methanocaldococcus jannaschii [Johnson 2005]
- Fsr; Methanocaldococcus jannaschii [Johnson 2005]
- MJ0870 (locus name); Methanocaldococcus jannaschii [Johnson 2005]

References:
[Johnson 2005] Johnson, E.F.; Mukhopadhyay, B. A new type of sulfite reductase, a novel coenzyme F420-dependent enzyme, from the methanarchaeon Methanocaldococcus jannaschii (2005), J. Biol. Chem., 280, 38776-38786.
[Johnson 2008] Johnson, E.F.; Mukhopadhyay, B. Coenzyme F420-dependent sulfite reductase-enabled sulfite detoxification and use of sulfite as a sole sulfur source by Methanococcus maripaludis (2008), Appl. Environ. Microbiol., 74, 3591-3595.